Pathway figure: Model of the signaling pathway stimulated by sNAGs, that results in an integrin-dependent increase in fatty acid oxidation
Paper: Integrin-Dependent Akt1 Activation Regulates PGC-1 Expression and Fatty Acid Oxidation. Craig C. Beeson, et al. J Vasc Res. 2012 Apr;49(2):89-100. PMC3290040, F8

Caption: Model of the signaling pathway stimulated by sNAGs, that results in an integrin-dependent increase in fatty acid oxidation. sNAGs stimulate outside-in signaling of integrins resulting in an activation of Akt1 via the association of ILK1. Akt1 activation leads to an increase in the expression of PGC-1α which controls the expression of PDK4. PDK4 functions to inhibit the activity of pyruvate dehydrogenase, thus promoting the switch from glucose to fatty acid metabolism.
